Reaction class: N1y-N2y:*-O3a:C1a+C1x+C1x-C1a+C1x+C1x
KEGG reaction class RC01174 (atom-type changes at the reaction centre, the different atoms and the matched atoms)

Substrate-product pairs:
  1-Methyl-4-phenyl-1,2,3,6-tetrahydropyridine / 1-Methyl-4-phenyl-1,2,3,6-tetrahydropyridine N-oxide

Reactions:
  1-Methyl-4-phenyl-1,2,3,6-tetrahydropyridine + NADPH + H+ + Oxygen <=> 1-Methyl-4-phenyl-1,2,3,6-tetrahydropyridine N-oxide + NADP+ + H2O (R04523)
